Organism: Homo sapiens

Ligands in cell-cell communication lists:
1. KLRK1 (NKG2-D type II integral membrane protein): listed by Cellinker (via LIANA); most lists have ligand and receptor the other way round

Receptor: RAET1E
Protein name: Retinoic acid early transcript 1E